7,8-dihydroneopterin triphosphate biosynthesis in Thermotoga maritima (strain ATCC 43589 / DSM 3109 / JCM 10099 / NBRC 100826 / MSB8)

Class: Cofactor biosynthesis

Sub-pathway: 7,8-dihydroneopterin triphosphate from GTP
Step 1 of 1: GTP cyclohydrolase FolE2, gene folE2 (TM_0039), UniProt Q9WXP6, EC 3.5.4.16
  GTP + H2O = 7,8-dihydroneopterin 3'-triphosphate + formate + H(+) [RHEA:17473] PMID:17032654
  Function: Converts GTP to 7,8-dihydroneopterin triphosphate.
